Relations of Homo sapiens SARS1 in PathBank, through Pathway Commons
The pairs below are inferred automatically from reactions and complexes. Any citations are for those, not for the pair itself.

SARS1 catalyses a step that precedes the step catalysed by ADSL; AK1; AMPD1 [PMID 1429593, 7540217, 8890909, 9431993, 9637248, 9857047]; APRT; ASNS; DARS1; ENPP1; EPRS1; NARS1; PRPS1L1; SEPHS2.